Methyl aklanonate
KEGG compound C12422
Also called: Aklanonic acid methyl ester; AAME; Methyl [4,5-dihydroxy-9,10-dioxo-3-(3-oxopentanoyl)-9,10-dihydroanthracen-2-yl]acetate

## Properties
* Formula: C22H18O8
* Exact mass: 410.1002
* Mol weight: 410.37

## Reactions
* Aklanonate + S-Adenosyl-L-methionine <=> Methyl aklanonate + S-Adenosyl-L-homocysteine (R06680, EC 2.1.1.288)
* Methyl aklanonate <=> Aklaviketone (R06681, EC 5.5.1.23)

## Pathways
* Biosynthesis of type II polyketide products (map01057)
* Metabolic pathways (map01100)
* Biosynthesis of secondary metabolites (map01110)

## Modules
* Nogalavinone/aklavinone biosynthesis, deoxynogalonate/deoxyaklanonate => nogalavinone/aklavinone (M00781)

## Cross-references
* PubChem: 582812
* NIKKAJI: J2.231.090I
